MNXR122273: sn-1 linoleoyl-lipid 6-desaturase

Reaction: (6Z,9Z,12Z)-octadecatrienoyl-containing glycerolipid + 2 an oxidized ferredoxin [iron-sulfur] cluster + 2 H2O = 2 a reduced ferredoxin [iron-sulfur] cluster + O2 + Linoleoyl-[glycerolipid]
Not balanced or not checked.
Compounds:
- (6Z,9Z,12Z)-octadecatrienoyl-containing glycerolipid (MNXM11636; chebi:90081), C18H29O*, charge 0, SMILES [*]C(=O)CCCC/C=C\C/C=C\C/C=C\CCCCC
- an oxidized ferredoxin [iron-sulfur] cluster (MNXM178; metacycM:Oxidized-ferredoxins), Fe2S2*8, charge 2, SMILES [*][*][Fe+3]1([*][*])[S-2][Fe+3]([*][*])([*][*])[S-2]1
- H2O (WATER; mnx:WATER), H2O, charge 0, SMILES [H]O[H]
- a reduced ferredoxin [iron-sulfur] cluster (MNXM169; metacycM:Reduced-ferredoxins), Fe2S2*8, charge 1, SMILES [*][*][Fe+2]1([*][*])[S-2][Fe+3]([*][*])([*][*])[S-2]1
- O2 (MNXM735438; chebi:15379), O2, charge 0, SMILES O=O
- Linoleoyl-[glycerolipid] (MNXM8846; keggC:C21529), C18H31O*, charge 0, SMILES [*]C(=O)CCCCCCC/C=C\C/C=C\CCCCC
EC numbers: 1.14.19.46 (sn-1 linoleoyl-lipid 6-desaturase)

The same reaction in each source database:
- MetaCyc RXN-8343: a [glycerolipid]-linoleate + dioxygen + 2 a reduced ferredoxin [iron-sulfur] cluster + 2 H+ => a [glycerolipid]-gamma-linolenate + 2 H2O + 2 an oxidized ferredoxin [iron-sulfur] cluster
